Text mining of the figure suggests these Homo sapiens genes: ZCCHC3, TRIM25, RNF125

Caption: PRRSV GP2a inhibits the RLR signaling pathway by targeting RIG-I. PRRSV GP2a promotes the interaction between RNF125 and RIG-I, leading to RIG-I degradation. GP2a hijacked ZCCHC3 to inhibit K63-linked ubiquitination and RIG-I expression
Paper: PRRSV GP2a blocks the RLR signaling pathway by targeting RIG-I. Yingjie Xiang, et al. J Virol. 2025 Nov;99(11). PMC12645930, F10
Pathway figure: PRRSV GP2a inhibits the RLR signaling pathway by targeting RIG-I
